CTP biosynthesis via de novo pathway in Bacillus cereus (strain ZK / E33L)

Class: Pyrimidine metabolism

Sub-pathway: CTP from UDP
Step 2 of 2: CTP synthase, gene pyrG (BCE33L5038), UniProt Q630R0, EC 6.3.4.2
  UTP + L-glutamine + ATP + H2O = CTP + L-glutamate + ADP + phosphate + 2 H(+) [RHEA:26426]
  L-glutamine + H2O = L-glutamate + NH4(+) [RHEA:15889]
  UTP + NH4(+) + ATP = CTP + ADP + phosphate + 2 H(+) [RHEA:16597]
  Regulation: Allosterically activated by GTP, when glutamine is the substrate; GTP has no effect on the reaction when ammonia is the substrate. The allosteric effector GTP functions by stabilizing the protein conformation that binds the tetrahedral intermediate(s) formed during glutamine hydrolysis. Inhibited by the product CTP, via allosteric rather than competitive inhibition.
  Evidence for the pathway: by sequence model
